MNXR202782: geranylgeranyl-diphosphate diphosphate-lyase [cyclizing, dolasta-1(15),8-diene-forming]

Reaction: diphosphate (MNXM11) + (5R,12R,14S)-dolasta-1(15),8-diene (MNXM1378026) = (2E,6E,10E)-geranylgeranyl diphosphate (MNXM728266)
Mass and charge balanced.
EC numbers: 4.2.3.214 (dolasta-1(15),8-diene synthase)

The same reaction in each source database:
- KEGG R13229 (geranylgeranyl-diphosphate diphosphate-lyase [cyclizing, dolasta-1(15),8-diene-forming]): Geranylgeranyl diphosphate <=> (5R,12R,14S)-Dolasta-1(15),8-diene + Diphosphate
- Rhea 77963: (2E,6E,10E)-geranylgeranyl diphosphate = (5R,12R,14S)-dolasta-1(15),8-diene + diphosphate
